MTIF2: pathway-derived functional interactions
Reactome functional interaction network. Organism: Homo sapiens.

MTIF2 acts on [catalysis, shared input] GADD45GIP1, MRPL1, MRPL10, MRPL11, MRPL12, MRPL13, MRPL14, MRPL15, MRPL16, MRPL17, MRPL18, MRPL19, MRPL2, MRPL20, MRPL21, MRPL22, MRPL23, MRPL24, MRPL27, MRPL28, MRPL3, MRPL30, MRPL32, MRPL33, MRPL34, MRPL35, MRPL36, MRPL37, MRPL38, MRPL39, MRPL4, MRPL40, MRPL41, MRPL42, MRPL43, MRPL44, MRPL45, MRPL46, MRPL47, MRPL48, MRPL49, MRPL50, MRPL51, MRPL52, MRPL53, MRPL54, MRPL55, MRPL57, MRPL58, MRPL9, OXA1L.
MTIF2 is functionally linked, without direction, to [same complex, shared input] AURKAIP1, CHCHD1, DAP3, ERAL1, KGD4, MRPS10, MRPS11, MRPS12, MRPS14, MRPS15, MRPS16, MRPS17, MRPS18A, MRPS18B, MRPS18C, MRPS2, MRPS21, MRPS22, MRPS23, MRPS24, MRPS25, MRPS26, MRPS27, MRPS28, MRPS30, MRPS31, MRPS33, MRPS34, MRPS35, MRPS5, MRPS6, MRPS7, MRPS9, MTIF3, PTCD3.